Caption: Figure 2. Hypothetical model involving CML9 in flg22-induced plant growth inhibition through GA-dependent signaling pathway. (A) Model of plant growth control through GA-dependent signaling. Upon GA binding to its soluble receptor (GID1), signaling pathway is activated; DELLA proteins are degraded via the ubiquitin-proteasome pathway. The major players of this GA-signaling cascade are the GA receptors (GID1), the DELLA repressor proteins and the F-box protein part of the SCF E3 Ubiquitin ligase complex. DELLAs are nuclear transcriptional regulators, which interact with other transcription factors (i.e. GA-TF, GA-dependent transcription factor) to modulate expression of GA-responsive genes. (B) Working model of flg22-induced plant growth inhibition that involve GA signaling cascade components and CML9.
Paper: CML9, a multifunctional Arabidopsis thaliana calmodulin-like protein involved in stress responses and plant growth?. Louis-Jérôme Leba, et al. Plant Signal Behav. 2012 Sep 1;7(9):1121-1124. PMC3489642, F2
Pathway figure: CML9, a multifunctional Arabidopsis thaliana calmodulin-like protein involved in stress responses and plant growth?
